Organism: Homo sapiens

Components:
- PPP4C (Serine/threonine-protein phosphatase 4 catalytic subunit, UniProt P60510)
- PPP4R1 (Serine/threonine-protein phosphatase 4 regulatory subunit 1, UniProt Q8TF05)

EC: 3.1.3.16
Rhea reactions: RHEA:47004, RHEA:20629
Evidence: physical interaction evidence used in manual assertion (ECO:0000353); intact:EBI-2476149
References: PMID 18715871

Complex: PPP4C-PPP4R1 protein phosphatase 4 complex
Complex Portal accession: CPX-1842
Also called: PPP4C-PPP4R1 PP4 complex

PP2A-type phosphatase implicated in a variety of critical biological processes including regulation of histone deacetylase 3 activity and microtubule growth at the centrosome via dephosphorylation of NDEL1 (Q9GZM8).

Gene Ontology: protein phosphatase 4 complex (GO:0030289); phosphoprotein phosphatase activity (GO:0004721)